One subsystem of Sco-GEM, a genome-scale metabolic model of Streptomyces coelicolor A3(2): 1 reaction and 2 genes.
The model file names no subsystems; reactions are grouped by the subsystem or pathway that their identifiers have in BiGG, VMH, KEGG or MetaCyc, so a group may be only a fragment of its pathway.

- arsenate + mycothiol (reduced) → H2O + mycothiol-arsenateconjugate in the cytoplasm. mycothiol-arsenate ligase (EC 2.8.4.2), encoded by G_SCO3698 [SCO3698] or G_SCO6837 [SCO6837].

Genes: G_SCO3698, G_SCO6837

Subsystem: arsenate detoxification III (mycothiol)